MNXR185077: glutathione oxidase

Reaction: 2 glutathione + O2 = H2O2
Not balanced or not checked.
Compounds:
- glutathione (MNXM490899; chebi:57925), C10H16N3O6S, charge -1, SMILES [NH3+][C@@H](CCC(=O)N[C@@H](CS)C(=O)NCC(=O)[O-])C(=O)[O-]
- O2 (MNXM735438; chebi:15379), O2, charge 0, SMILES O=O
- H2O2 (MNXM732620; chebi:16240), H2O2, charge 0, SMILES [H]OO[H]
EC numbers: 1.8.3.3 (glutathione oxidase)

The same reaction in each source database:
- ModelSEED rxn43310: O2 + 2 GSH = H2O2
